NAD(+) biosynthesis in Schizosaccharomyces pombe (strain 972 / ATCC 24843) (Fission yeast)

Class: Cofactor biosynthesis

Member: Nicotinamide riboside kinase, gene nrk1, UniProt Q9C0W1, EC 2.7.1.22, 2.7.1.173
  beta-nicotinamide D-riboside + ATP = beta-nicotinamide D-ribonucleotide + ADP + H(+) [RHEA:14017]
  beta-D-ribosylnicotinate + ATP = nicotinate beta-D-ribonucleotide + ADP + H(+) [RHEA:25568]
  Function: Catalyzes the phosphorylation of nicotinamide riboside (NR) and nicotinic acid riboside (NaR) to form nicotinamide mononucleotide (NMN) and nicotinic acid mononucleotide (NaMN).
  Evidence for the pathway: by similarity

Sub-pathway: NAD(+) from nicotinamide D-ribonucleotide
Step 1 of 1: Putative nicotinamide mononucleotide adenylyltransferase, gene SPAC694.03, UniProt Q9P7T7, EC 2.7.7.1
  beta-nicotinamide D-ribonucleotide + ATP + H(+) = diphosphate + NAD(+) [RHEA:21360]
  Location: Cytoplasm. Nucleus
  Evidence for the pathway: by similarity
Step 1 of 1: Nicotinamide/nicotinic acid mononucleotide adenylyltransferase, gene SPAC806.06c, UniProt Q9UT53, EC 2.7.7.1, 2.7.7.18
  beta-nicotinamide D-ribonucleotide + ATP + H(+) = diphosphate + NAD(+) [RHEA:21360]
  nicotinate beta-D-ribonucleotide + ATP + H(+) = deamido-NAD(+) + diphosphate [RHEA:22860]
  Cofactors: a divalent metal cation
  Location: Cytoplasm. Nucleus
  Function: Catalyzes the formation of NAD(+) from nicotinamide mononucleotide (NMN) and ATP. Can also use the deamidated form; nicotinic acid mononucleotide (NaMN) as substrate to form deamido-NAD(+) (NaAD). Key enzyme in both de novo and salvage pathways for NAD(+) biosynthesis.
  Evidence for the pathway: by similarity

Sub-pathway: nicotinate D-ribonucleotide from nicotinate
Step 1 of 1: Probable nicotinate phosphoribosyltransferase, gene SPAC1486.06, UniProt Q9UTK3, EC 6.3.4.21
  5-phospho-alpha-D-ribose 1-diphosphate + nicotinate + ATP + H2O = nicotinate beta-D-ribonucleotide + ADP + phosphate + diphosphate [RHEA:36163]
  Cofactors: Mg(2+), Mn(2+)
  Evidence for the pathway: by similarity

Sub-pathway: deamido-NAD(+) from nicotinate D-ribonucleotide
Step 1 of 1: Nicotinamide/nicotinic acid mononucleotide adenylyltransferase, gene SPAC806.06c, UniProt Q9UT53, EC 2.7.7.1, 2.7.7.18
  beta-nicotinamide D-ribonucleotide + ATP + H(+) = diphosphate + NAD(+) [RHEA:21360]
  nicotinate beta-D-ribonucleotide + ATP + H(+) = deamido-NAD(+) + diphosphate [RHEA:22860]
  Cofactors: a divalent metal cation
  Location: Cytoplasm. Nucleus
  Function: Catalyzes the formation of NAD(+) from nicotinamide mononucleotide (NMN) and ATP. Can also use the deamidated form; nicotinic acid mononucleotide (NaMN) as substrate to form deamido-NAD(+) (NaAD). Key enzyme in both de novo and salvage pathways for NAD(+) biosynthesis.
  Evidence for the pathway: by similarity

Sub-pathway: NAD(+) from deamido-NAD(+) (L-Gln route)
Step 1 of 1: Putative glutamine-dependent NAD(+) synthetase, gene SPCC553.02, UniProt O74940, EC 6.3.5.1
  deamido-NAD(+) + L-glutamine + ATP + H2O = L-glutamate + AMP + diphosphate + NAD(+) + H(+) [RHEA:24384]
